# Cycloartenol <=> Zymosterol
KEGG reaction R03765

[Equation]
Cycloartenol <=> Zymosterol

[Compounds]
- Cycloartenol (C01902, C30H50O)
- Zymosterol (C05437, C27H44O)

[Substrate-product pairs]
- Cycloartenol / Zymosterol (RC01891)

[Comment]
- incomplete reaction
- multi-step reaction (demethylation x3 and ring-opening)
